Carnitine O-acetyltransferase in Komagataella phaffii GS115
Subsystem of OptFlux repository model iLC915, a genome-scale metabolic model of Komagataella phaffii GS115. It holds 2 reactions and 3 genes.

1. Acetyl-CoA:carnitine O-acetyltransferase (r404)
   Carnitine_C7H16NO3 + Acetyl-CoA_C23H38N7O17P3S <-> CoA_C21H36N7O16P3S + O-Acetylcarnitine_C9H18NO4  (mitochondria)
   Genes: PAS_chr1-4_0074 or PAS_chr3_0761

2. Acetyl-CoA:carnitine O-acetyltransferase (r405)
   Carnitine_C7H16NO3 + Acetyl-CoA_C23H38N7O17P3S <-> CoA_C21H36N7O16P3S + O-Acetylcarnitine_C9H18NO4  (peroxisome)
   Genes: PAS_chr3_0069

Genes: PAS_chr1-4_0074, PAS_chr3_0761, PAS_chr3_0069